Curated chemical-gene interactions, Comparative Toxicogenomics Database
Organism: Drosophila melanogaster

The compound results in increased activity of protein:
- bsk (PMID 16451733)

Interactions in context:
- TAK1 mutant form inhibits the reaction [the compound results in increased activity of BSK protein] (PMID 16451733)

Compound: lipopolysaccharide, Escherichia coli O111 B4 (MeSH C440499)
